pdhC to pdhD operon
Bacillus subtilis 168, SubtiWiki

Genes in order:
1. pdhC (BSU_14600): pyruvate dehydrogenase (dihydrolipoamide acetyltransferase E2 subunit)
2. pdhD (BSU_14610): dihydrolipoamide dehydrogenase E3 subunit of both pyruvate dehydrogenase and 2-oxoglutarate dehydrogenase complexes

Sigma factor: sigA
Negative regulation: stringent response
